Template5MB11 Predicted Metabolism Pathway (PW176524)

Organism: Homo sapiens
Category: Metabolic

Description:
Metabolites of Template5MB11 are predicted with biotransformer.

Proteins:
Cytochrome P450 3A4 (CYP3A4, P08684); Cytochrome P450 1A2 (CYP1A2, P05177)

Compounds and other labels in the diagram:
Liver; Midodrine; Pentazocine; Sildenafil

References:
PMID 35536252